PRM1: pathway-derived functional interactions
Reactome functional interaction network. Organism: Homo sapiens.

- PRM1 is acted on by [catalysis] SRPK1.
- PRM1 is acted on by [expression control] FOXA1, FOXA2, HNF4G, RXRA.
- PRM1 is functionally linked, without direction, to [same complex, shared input] HIRA, NPM2.